Pathway figure: Regulatory networks of SPCH and MUTE in Arabidopsis stomatal development
Paper: Establishing asymmetry: stomatal division and differentiation in plants. Xiaoyu Guo, et al. New Phytol. ;232(1):60-67. PMC8429090, F2
Text mining of the figure suggests these Homo sapiens genes: ICE1, BIN2, ACD, COL9A3, DGCR2, AURKC, CLA3, PTPA

Caption: (a) Diagrams depict the protein expression levels of SPCH (blue ovals) and MUTE (yellow ovals) in stem-cell-like stomatal ACD. The density of ovals represents protein amount.(b) Regulatory networks around SPCH. Upstream transcription factors responding to developmental or environmental cues can regulate SPCH transcription. PIF4 in the high temperature signaling pathway and IDD16 in the organ morphogenesis pathway may directly bind to the SPCH promoter and suppress SPCH expression, whilst B-GATA in GA signaling promotes SPCH expression. At the protein level, SPCH is tightly regulated by phosphorylation and dephosphorylation. The bHLH transcription factors, ICE1 and SCRM2, bring MPK3/6 close to SPCH for phosphorylation. MPK3/6- and BIN2-mediated phosphorylation promotes SPCH degradation, whereas the CDKA;1 and KIN10 kinase-mediated phosphorylation and the phosphatase PP2A-mediated dephosphorylation promote SPCH stabilization. CDKA;1 also phosphorylates SPCH for activation. Downstream of SPCH, based on the work from (), SPCH directly regulates the expression of key genes in stomatal development, divisional asymmetry, and hormonal signaling, particularly BR biosynthesis and signaling (blue box).(c) Regulatory networks around MUTE. MUTE (yellow) is expressed in late meristemoids and promotes the cell-fate transition to GMC. Based on the work from (), MUTE directly controls the key genes functioning in stomatal development and cell-cycle control (green box). An autocrine signaling regulation (diagram on the left) was proposed to contribute to the restricted expression of MUTE in late meristemoids. MUTE directly induces the expression of ERL1 that perceives signaling of the secreted peptide EPF1. Downstream of ERL1, the YDA MAPK cascade was suspected to inhibit MUTE function (dashed arrow).
